EC 3.5.5.1: nitrilase (BRENDA) (part 1 of 8)
Reaction: A nitrile + 2 H2O = a carboxylate + NH3
Class: Hydrolases > Acting on carbon-nitrogen bonds, other than peptide bonds > In nitriles
Synonyms: More, acetonitrilase, benzonitrilase, 3-cyanopyridinase, nitrilase I, nirilase II, benzonitrilase A, benzonitrilase B, Arylacetonitrilase, nitrilase, nitrile hydratase/amidase, NIT2, NIT3, humanNIT1, NIT1, auxin-producing nitrilase, nitrilase AtNIT1, nitrilase bll6402, nitrilase 1, Nit06, Nit102, NIT-T2, NIT4A/B1, NIT4A/B2, bll6402, Nlase, NIT, BrNIT-T, SsAH, SSO2122, cyc705, NitA, CynD, Nit1 nitrilase, NitraS-ATII, PaCNit, CrNIT1, NitAk1, nitmc-fb, CrNIT2
KEGG pathways: Aminobenzoate degradation; Cyanoamino acid metabolism; Microbial metabolism in diverse environments; Nitrogen metabolism; Tryptophan metabolism
BRENDA pathways: degradation of aromatic, nitrogen containing compounds
MetaCyc pathways: acrylonitrile degradation I; acrylonitrile degradation II; indole glucosinolate activation (herbivore attack); indole-3-acetate biosynthesis II; indole-3-acetate biosynthesis V (bacteria and fungi)

Levy-Schil, S.; Soubrier, F.; Crutz-Le Coq, A.M.; Faucher, D.; Crouzet, J.; Petre, D. Aliphatic nitrilase from a soil-isolated Comamonas testosteroni sp.: gene cloning and overexpression, purification and primary structure (1995), Gene, 161, 15-20.
Organisms: Comamonas testosteroni
Protein: nitA (Q59329)
Natural substrates and products: acrylonitrile + H2O -> acrylic acid + NH3; benzonitrile + 2 H2O -> benzoic acid + NH3 (low activity)
Substrates and products: adiponitrile + H2O -> adipic acid + NH3 (preferred substrate, specific for aliphatic nitriles); adiponitrile + H2O -> adipic acid + NH3 (no formation of amide); cyano-5-valeramide + H2O -> valeramide + NH3; cyano-5-valeric acid + H2O -> valeric acid + NH3; propionitrile + H2O -> propionic acid + NH3 (low activity)
Specific activity: 68 µmol/min/mg
Source tissue: nitA gene
Cloning: expression in Escherichia coli
Purification: to homogeneity, recombinant enzyme
Application: synthesis (nitrilase products are intermediates in the synthesis of nylon)

Nagawasa, T.; Wieser, M.; Nakamura, T.; Iwahara, H.; Yoshida, T.; Gekko, K. Nitrilase of Rhodococcus rhodochrous J1. Conversion into active form by subunit association (2000), Eur. J. Biochem., 267, 138-144.
Organisms: Rhodococcus rhodochrous
Natural substrates and products: 3-cyanopyridine + 2 H2O -> nicotinic acid + NH3 (lower activity for the purified enzyme compared to the activity in resting cells); acrylonitrile + H2O -> acrylic acid + NH3 (only hydrolysed after recovered activity by preincubation with benzonitrile or dialysis against buffer containing 50%, v/v, glycerol and 10% saturated ammonium sulfate); benzonitrile + 2 H2O -> benzoic acid + NH3 (best substrate)
Substrates and products: crotononitrile + H2O -> NH3 + (z)-but-2-en-1-ol (low activity); methacrylonitrile + H2O -> methylacrylic acid + NH3 (very low activity in resting cells and for the purified enzyme only after recovered activity by dialysis against buffer containing 50%, v/v, glycerol and 10% saturated ammonium sulfate)
Inhibitors (-): Hg2+ (complete inhibition at 0.25 mM, also inhibition of enzyme association to decamers)
Source tissue: cell culture (induction of enzyme synthesis by epsilon-caprolactam- or isovaleronitrile-containing media)
Subunits: decamer (10 * 40000, SDS-PAGE, hydrolysis of both benzonitrile and acrylonitrile after recovery conditions for acrylonitrile hydrolysis); dimer (2 * 40000, SDS-PAGE, no hydrolysis of acrylonitrile)
Molecular weight: 40000 Da (2 * 40000, SDS-PAGE, no hydrolysis of acrylonitrile); 40000 Da (10 * 40000, SDS-PAGE, hydrolysis of both benzonitrile and acrylonitrile after recovery conditions for acrylonitrile hydrolysis); 80000 Da (gel filtration, only active on benzonitrile); 412000 Da (sedimentation equilibrium analysis, after recovery conditions for hydrolysis of acrylonitrile)
Purification: to homogeneity, 2step chromatography

Grsic-Rausch, S.; Kobelt, P.; Siemens, J.M.; Bischoff, M.; Ludwig-Muller, J. Expression and localization of nitrilase during symptom development of the clubroot disease in Arabidopsis (2000), Plant Physiol., 122, 369-378.
Organisms: Arabidopsis thaliana
Natural substrates and products: indol-3-acetonitrile + H2O -> indol-3-acetic acid + NH3
Source tissue: root (expression of nitrilase after infection with Plasmodium brassicae during symptom development of clubroot disease)

Almatawah, Q.A.; Cowan, D.A. Thermostable nitrilase catalysed production of nicotinic acid from 3-cyanopyridine (1999), Enzyme Microb. Technol., 25, 718-724.
Organisms: Aeribacillus pallidus
Natural substrates and products: 3-cyanopyridine + 2 H2O -> nicotinic acid + NH3
Inhibitors (-): 3-Cyanopyridine (inhibition at concentrations greater than 0.2 M); nicotinic acid (inhibition at concentrations greater than 0.2 M)
Source tissue: cell culture (best inducer of enzyme formation: benzonitrile)
pH optimum: 8
Temperature optimum: 60 °C
Stability: more resistant to thermal inactivation if cells immobilized in calcium alginate beads, stabilizing effect of 3-cyanopyridine
Storage: -80°C, 0.1 M potassium phosphate, pH 7.0, 5 mM EDTA, stored as packed cells, no loss of activity
Names used: 3-cyanopyridinase

Almatawah, Q.A.; Cramp, R.; Cowan, D.A. Characterization of an inducible nitrilase from a thermophilic bacillus (1999), Extremophiles, 3, 283-291.
Organisms: Aeribacillus pallidus
Natural substrates and products: 3-cyanopyridine + 2 H2O -> nicotinic acid + NH3; benzonitrile + 2 H2O -> benzoic acid + NH3
Substrates and products: 2-cyanopyridine + 2 H2O -> 2-pyridine carboxylic acid + NH3; 2-fluorobenzonitrile + H2O -> 2-fluorobenzoic acid + NH3; 2-toluonitrile + H2O -> NH3 + 2-methylbenzoate; 3-aminobenzonitrile + H2O -> 3-aminobenzoic acid + NH3; 3-chloro-4-fluorobenzonitrile + H2O -> 3-chloro-4-fluorobenzoic acid + NH3; 3-chlorobenzonitrile + H2O -> 3-chlorobenzoic acid + NH3; 3-fluorobenzonitrile + H2O -> 3-fluorobenzoic acid + NH3; 3-hydroxybenzonitrile + H2O -> 3-hydroxybenzoic acid + NH3; 3-nitrobenzonitrile + H2O -> 3-nitrobenzoic acid + NH3; 3-toluonitrile + H2O -> NH3 + 3-methylbenzoate; 4-chlorobenzonitrile + H2O -> 4-chlorobenzoic acid + NH3; 4-chlorobutyronitrile + H2O -> 4-chlorobutyric acid + NH3; 4-cyanopyridine + 2 H2O -> 4-pyridinecarboxylic acid + NH3 (best substrate); 4-fluorobenzonitrile + H2O -> 4-fluorobenzoic acid + NH3; 4-hydroxybenzonitrile + H2O -> 4-hydroxybenzoic acid + NH3; 4-nitrobenzonitrile + H2O -> 4-nitrobenzoic acid + NH3; 4-toluonitrile + H2O -> NH3 + 4-methylbenzoate; allylcyanide + H2O -> NH3 + but-3-enoic acid; crotononitrile + H2O -> NH3 + (z)-but-2-en-1-ol; n-butyronitrile + H2O -> n-butyric acid + NH3; n-valeronitrile + H2O -> n-valeric acid + NH3; trans-3-pentenenitrile + H2O -> trans-3-pentenoic acid + NH3
Activators (+): L-cystine (16% activation at 1 mM); NaHS (19% activation at 1 mM)
Inhibitors (-): 4,7-phenanthroline (34% inhibition at 1 mM); 4-chloromercuribenzoate (complete inhibition at 1 mM); 4-hydroxymercuribenzoic acid (strong inhibition at 1 mM); 5,5'-dithiobis(2-nitrobenzoic acid) (45% inhibition at 1 mM); 8-hydroxyquinoline (36% inhibition at 1 mM); Ag+ (strong inhibition at 1 mM); dithiothreitol (slight inhibition at 1 mM); Fe2+ (slight inhibition at 1 mM); GSH (slight inhibition at 1 mM); Hg2+ (strong inhibition at 1 mM); iodoacetamide (slight inhibition at 1 mM); iodoacetic acid (slight inhibition at 1 mM); phenylhydrazine (slight inhibition at 1 mM); Phenylmercuriacetate (complete inhibition at 1 mM)
KM: 0.086 mM for 3-chlorobenzonitrile; 0.3 mM for 2-Cyanopyridine; 0.92 mM for Benzonitrile; 1.3 mM for 4-chlorobenzonitrile; 2.7 mM for 3-Cyanopyridine; 22.5 mM for 4-cyanopyridine; 41 mM for 4-Chlorobutyronitrile; 124 mM for Crotononitrile
kcat: 1370 s-1 for 3-chlorobenzonitrile; 11100 s-1 for 4-Chlorobutyronitrile; 14400 s-1 for Benzonitrile; 43900 s-1 for 4-cyanopyridine
Source tissue: cell culture (best inducer of enzyme formation: benzonitrile)
pH optimum: 7.6
pH range: 6-9 (constant activity within)
Temperature optimum: 65 °C
Thermal stability: 70 °C (rapid inactivation above)
Purification: near homogeneity, chromatography techniques

Dhillon, J.; Chhatre, S.; Shanker, R.; Shivaraman, N. Transformation of aliphatic and aromatic nitriles by a nitrilase from Pseudomonas sp. (1999), Can. J. Microbiol., 45, 811-815.
Organisms: Pseudomonas sp.
Natural substrates and products: acrylonitrile + H2O -> acrylic acid + NH3 (best substrate, no formation of amide); benzonitrile + 2 H2O -> benzoic acid + NH3
Substrates and products: acetonitrile + H2O -> acetic acid + NH3 (no formation of amide); adiponitrile + H2O -> adipic acid + NH3 (no formation of amide); potassium cyanide + H2O -> potassium carbonate + NH3
KM: 0.75 mM for potassium cyanide; 5.88 mM for acrylonitrile; 10.28 mM for adiponitrile; 11.26 mM for acetonitrile; 12.27 mM for Benzonitrile
Specific activity: 3.2 µmol/min/mg; 17530 µmol/min/mg
Source tissue: cell culture
Purification: partial

Layh, N.; Willetts, A. Enzymatic nitrile hydrolysis in low water systems (1998), Biotechnol. Lett., 20, 329-331.
Organisms: Pseudomonas sp.
Substrates and products: 2 phenylacetonitrile + 3 H2O -> phenylacetamide + phenylacetate + NH3 (in the presence of organic solvents, 25-95%, v/v); phenylacetonitrile + 2 H2O -> phenylacetate + NH3 (in aqueous solution)
Specific activity: 24.7 µmol/min/mg
Source tissue: cell culture

Kobayashi, M.; Goda, M.; Shimizu, S. Nitrilase catalyzes amide hydrolysis as well as nitrile hydrolysis (1998), Biochem. Biophys. Res. Commun., 253, 662-666.
Organisms: Rhodococcus rhodochrous
Natural substrates and products: benzonitrile + 2 H2O -> benzoic acid + NH3
Substrates and products: benzamide + H2O -> benzoic acid + NH3 (catalysed by a highly purified nitrilase, but very low activity)
Inhibitors (-): Benzamide (competitive inhibition of benzonitrile hydrolysis, Ki: 16.6 mM)
Ki: 16.6 mM for Benzamide (competitive inhibition of benzonitrile hydrolysis)
KM: 2.1 mM for Benzonitrile; 2.94 mM for Benzamide
Specific activity: 15.3 µmol/min/mg (for benzonitrile as substrate, for benzamide as substrate very low, but significant specific acitivity)
Source tissue: cell culture
Variants: C165A (no hydrolysis of benzamide); C165S (no hydrolysis of benzamide)
Cloning: expression in Escherichia coli
Purification: highly purified, recombinant enzyme

Bartling, D.; Seedorf, M.; Schmidt, R.C.; Weiler, E.W. Molecular characterization of two cloned nitrilases from Arabidopsis thaliana: Key enzymes in biosynthesis of the plant hormone indole-3-acetic acid (1994), Proc. Natl. Acad. Sci. USA, 91, 6021-6025.
Organisms: Arabidopsis thaliana
Natural substrates and products: indol-3-acetonitrile + H2O -> indol-3-acetic acid + NH3
Localisation: cytoplasm (nitrilase I); microsome (nitrilase II); plasma membrane (nitrilase II, tightly associated)
Source tissue: whole plant (2 forms, nitrilase I and II)
Cloning: expression in Escherichia coli
Purification: nitrilase II, to homogeneity, recombinant enzyme
Renaturation: release from insoluble inclusion bodies after treatment with Triton X-114
Names used: nirilase II; nitrilase I

Kobayashi, M.; Komeda, H.; Yanaka, N.; Nagasawa, T.; Yamada, H. Nitrilase from Rhodococcus rhodochrous J1. Sequencing and overexpression of the gene and identification of an essential cysteine residue (1992), J. Biol. Chem., 267, 20746-20751.
Organisms: Rhodococcus rhodochrous
Natural substrates and products: benzonitrile + 2 H2O -> benzoic acid + NH3
Inhibitors (-): 5,5'-dithiobis(2-nitrobenzoic acid) (complete loss of activity due to modification of Cys165)
Specific activity: 8.04 µmol/min/mg
Variants: C165A (no activity); C165S (no activity)
Cloning: expression in Escherichia coli
Purification: highly purified, recombinant enzyme

Bartling, D.; Seedorf, M.; Mithöfer, A.; Weiler, E.W. Cloning and expression of an Arabidopsis nitrilase which can convert indole-3-acetonitrile to the plant hormone, indole-3-acetic acid (1992), Eur. J. Biochem., 205, 417-424.
Organisms: Arabidopsis thaliana
Natural substrates and products: indol-3-acetonitrile + H2O -> indol-3-acetic acid + NH3
KM: 1.75 mM for indole-3-acetonitrile (expression from pUC18-vector); 5 mM for indole-3-acetonitrile (expression from pBluescript-vector)
Specific activity: 0.75 µmol/min/mg
pH optimum: 7.5
Names used: nitrilase I

Stevenson, D.E.; Feng, R.; Dumas, F.; Groleau, D.; Mihoc, A.; Storer, A.C. Mechanistic and structural studies on Rhodococcus ATCC 39484 nitrilase (1992), Biotechnol. Appl. Biochem., 15, 283-302.
Organisms: Rhodococcus sp.
Protein: strain ATCC 39484
Natural substrates and products: 3-cyanopyridine + 2 H2O -> nicotinic acid + NH3; acrylonitrile + H2O -> acrylic acid + NH3; benzonitrile + 2 H2O -> benzoic acid + NH3
Substrates and products: 2 phenylacetonitrile + 3 H2O -> phenylacetamide + phenylacetate + NH3 (product: not completely converted to acid, 2% of the product is phenylacetamide); 2-furanocarbonitrile + H2O -> furan-2-carboxylic acid + NH3 (best substrate); 3-aminobenzonitrile + H2O -> 3-aminobenzoic acid + NH3; 3-chlorobenzonitrile + H2O -> 3-chlorobenzoic acid + NH3; 3-cyanobenzonitrile + H2O -> 3-cyanobenzoic acid + NH3; 3-methoxybenzonitrile + H2O -> 3-methoxybenzoic acid + NH3; 3-nitrobenzonitrile + H2O -> 3-nitrobenzoic acid + NH3; 3-toluonitrile + H2O -> NH3 + 3-methylbenzoate; 4-aminobenzonitrile + H2O -> 4-aminobenzoic acid + NH3; 4-nitrobenzonitrile + H2O -> 4-nitrobenzoic acid + NH3
Inhibitors (-): 5,5'-dithiobis(2-nitrobenzoic acid) (complete inhibition at 1 mM); benzaldehyde (nearly complete inhibition at 10 mM); benzyl bromide (strong inhibition at 10 mM); benzylamine (65% inhibition at 10 mM); Hg2+ (nearly complete inactivation at 1 mM); phenylacetonitrile (50% inhibition at 10 mM); phenylmethylsulfonyl fluoride (40% inhibition at 1 mM)
Ki: 10 mM for phenylacetonitrile
KM: 1.5 mM for 3-chlorobenzonitrile; 2 mM for 4-nitrobenzonitrile; 2.4 mM for 3-methylbenzonitrile; 2.6 mM for 3-cyanobenzonitrile; 2.7 mM for 3-Methoxybenzonitrile; 3.5 mM for 3-aminobenzonitrile; 3.8 mM for Benzonitrile; 4.8 mM for 3-Nitrobenzonitrile; 8 mM for 4-aminobenzonitrile
Specific activity: 84 µmol/min/mg
Source tissue: cell culture
Subunits: monomer (1 * 41500, SDS-PAGE)
Molecular weight: 41500 Da (1 * 41500, SDS-PAGE); 46000 Da (gel filtration, aggregation to 560 kDa in the presence of benzonitrile)
pH optimum: 7.5
pH range: 5.5-9.5 (active within); 5.5-8 (stable between)
Thermal stability: 40 °C (irreversible inactivation by preincubation above)
Purification: to homogeneity
Application: synthesis (preparing carboxylic acids from readily available nitrile analogues)

Bhalla, T.C.; Miura, A.; Wakamoto, A.; Ohba, Y.; Furuhashi, K. Asymmetric hydrolysis of alpha-aminonitriles to optically active amino acids by a nitrilase of Rhodococcus rhodochrous PA-34 (1992), Appl. Microbiol. Biotechnol., 37, 184-190.
Organisms: Rhodococcus rhodochrous
Natural substrates and products: acrylonitrile + H2O -> acrylic acid + NH3; benzonitrile + 2 H2O -> benzoic acid + NH3 (best substrate)
Substrates and products: 2-aminobutyronitrile + H2O -> 2-aminobutyric acid + NH3; 2-aminopropionitrile + H2O -> 2-aminopropionic acid + NH3 (low activity); 2-methylbutyronitrile + H2O -> 2-methylbutyric acid + NH3; crotononitrile + H2O -> NH3 + (z)-but-2-en-1-ol; DL-alpha-amino-4-methylthio butyronitrile + H2O -> L-methionine + NH3; DL-alpha-amino-n-capronitrile + H2O -> L-norleucine + NH3; DL-alpha-amino-n-valeronitrile + H2O -> L-norvaline + NH3; DL-alpha-aminoisocapronitrile + H2O -> L-leucine + NH3; DL-alpha-aminoisovaleronitrile + H2O -> L-valine + NH3; DL-alpha-aminopropionitrile + H2O -> D-alanine + NH3; lactonitrile + H2O -> lactate + NH3; mandelonitrile + 2 H2O -> mandelic acid + NH3; methacrylonitrile + H2O -> methylacrylic acid + NH3 (low activity); n-butyronitrile + H2O -> n-butyric acid + NH3; phenylacetonitrile + 2 H2O -> phenylacetate + NH3 (low activity); phenylglycinonitrile + H2O -> phenylglycine + NH3 (low actiity); propionitrile + H2O -> propionic acid + NH3; succinonitrile + H2O -> succinate + NH3 (low activity)
Activators (+): hydroxylamine (20% activation at 1 mM)
Inhibitors (-): 4-chloromercuribenzoate (nearly complete inhibition at 1 mM); 5,5'-dithiobis(2-nitrobenzoic acid) (complete inhibition at 1 mM); Ag+ (complete inhibition at 5 mM); Co2+ (complete inhibition at 1 mM); Hg2+ (43% inhibition at 1 mM); iodoacetic acid (slight inhibition at 1 mM); o-phenanthroline (complete inhibition at 5 mM); Zn2+ (complete inhibition at 1 mM)
Specific activity: 3.52 µmol/min/mg
Source tissue: cell culture (best inducer of enzyme formation: isobutyronitrile)
Subunits: monomer (1 * 45000, SDS-PAGE)
Molecular weight: 45000 Da (gel filtration)
pH optimum: 7.5
Temperature optimum: 35 °C
Thermal stability: 35 °C (decreasing activity above)
Purification: to homogeneity, chromatography techniques

Stalker, D.M.; McBride, K.E. Cloning and expression in Escherichia coli of a Klebsiella ozaenae plasmid-borne gene encoding a nitrilase specific for the herbicide bromoxynil (1987), J. Bacteriol., 169, 955-960.
Organisms: Klebsiella pneumoniae subsp. ozaenae
Substrates and products: bromoxynil + H2O -> 3,5-dibromo-4-hydroxybenzoic acid + NH3 (highly specific)
Source tissue: cell culture (using bromoxynil as a sole source of nitrogen)
Cloning: expression in Escherichia coli

McBride, K.E.; Kenny, J.W.; Stalker, D.M. Metabolism of the herbicide bromoxynil by Klebsiella pneumoniae subsp. ozaenae (1986), Appl. Environ. Microbiol., 52, 325-330.
Organisms: Klebsiella pneumoniae subsp. ozaenae
Natural substrates and products: benzonitrile + 2 H2O -> benzoic acid + NH3 (only traces of activity)
Substrates and products: 3-bromo-4-hydroxybenzonitrile + H2O -> 3-bromo-4-hydroxybenzoate + NH3 (low activity); 4-hydroxybenzonitrile + H2O -> 4-hydroxybenzoic acid + NH3 (very low activity); bromoxynil + H2O -> 3,5-dibromo-4-hydroxybenzoic acid + NH3 (highly specific)
Source tissue: cell culture (using bromoxynil as a sole source of nitrogen)

Bandypadhyay, A.K.; Nagasawa, T.; Asano, Y.; Fujishiro, K.; Tani, Y.; Yamada, H. Purification and characterization of benzonitrilases from Arthrobacter sp. strain J-1 (1986), Appl. Environ. Microbiol., 51, 302-306.
Organisms: Arthrobacter sp., Arthrobacter sp. J-1
Substrates and products: 4-chlorobenzonitrile + H2O -> 4-chlorobenzoic acid + NH3 [Arthrobacter sp., Arthrobacter sp. J-1]; 4-cyanopyridine + 2 H2O -> 4-pyridinecarboxylic acid + NH3 (best substrate) [Arthrobacter sp., Arthrobacter sp. J-1]; 4-toluonitrile + H2O -> NH3 + 4-methylbenzoate [Arthrobacter sp., Arthrobacter sp. J-1]; benzonitrile + 2 H2O -> benzoic acid + NH3 [Arthrobacter sp., Arthrobacter sp. J-1]
Inhibitors (-): 4-chloromercuribenzoate (91-100% inhibition at 0.1 mM) [Arthrobacter sp.]; Ag+ (complete inhibition at 0.1 mM) [Arthrobacter sp.]; CaCl2 (inhibition at 50 mM) [Arthrobacter sp.]; Cu2+ (benzonitrilase A: 30% inhibition at 0.1 mM, benzonitrilase B: 83% inhibition at 0.1 mM) [Arthrobacter sp.]; Hg2+ (complete inhibition at 0.1 mM) [Arthrobacter sp.]
KM: 4.5 mM for Benzonitrile (benzonitrilase B) [Arthrobacter sp.]; 6.7 mM for Benzonitrile (benzonitrilase A) [Arthrobacter sp.]
Specific activity: 0.12 µmol/min/mg (benzonitrilase B) [Arthrobacter sp.]; 1.31 µmol/min/mg (benzonitrilase A) [Arthrobacter sp.]
Source tissue: cell culture (use of benzonitrile as a sole source of nitrogen and carbon) [Arthrobacter sp.]
Subunits: monomer (1 * 30000, benzonitrilase A, SDS-PAGE) [Arthrobacter sp.]
Molecular weight: 23000 Da (gel filtration, benzonitrilase B) [Arthrobacter sp.]; 30000 Da (gel filtration, benzonitrilase A) [Arthrobacter sp.]
pH optimum: 7.5 (benzonitrilase B) [Arthrobacter sp.]; 8.5 (benzonitrilase A) [Arthrobacter sp.]
Temperature optimum: 30 °C (benzonitrilase B) [Arthrobacter sp.]; 40 °C (benzonitrilase A) [Arthrobacter sp.]
Thermal stability: 30 °C (benzonitrilase B: gradually degraded above) [Arthrobacter sp.]; 45 °C (benzonitrilase A, stable up to) [Arthrobacter sp.]
Purification: benzonitrilase A, to homogeneity, partial for benzonitrilase B [Arthrobacter sp.]
Names used: benzonitrilase A [Arthrobacter sp.]; benzonitrilase B [Arthrobacter sp.]

Kuwahara, M.; Yanase, H.; Ishida, Y.; Kikuchi, Y. Metabolism of aliphatic nitriles in Fusarium solani (1980), J. Ferment. Technol., 58, 573-577.
Organisms: Fusarium solani
Substrates and products: n-butyronitrile + H2O -> n-butyric acid + NH3
KM: 4.2 mM for n-butyronitrile
Source tissue: cell culture
pH optimum: 7.5

Rausch, T.; Hilgenberg, W. Partial purification of nitrilase from Chinese cabbage (1980), Phytochemistry, 19, 747-750.
Organisms: Brassica rapa subsp. pekinensis
Protein: chinese cabbage
Natural substrates and products: 3-cyanopyridine + 2 H2O -> nicotinic acid + NH3; indol-3-acetonitrile + H2O -> indol-3-acetic acid + NH3
KM: 0.52 mM for indole-3-acetonitrile; 2.6 mM for 3-Cyanopyridine
Source tissue: cotyledon; whole plant
pH optimum: 7.5
pH range: 6.7 (half-maximal activity); 8.7 (half-maximal activity)
Thermal stability: 35 °C (constant activity for 30 min, after partial purification stable for 10 h)
Purification: partial

Harper, D.B. Fungal degradation of aromatic nitriles. Enzymology of C-N cleavage by Fusarium solani (1977), Biochem. J., 167, 685-692.
Organisms: Fusarium solani
Natural substrates and products: 3-cyanopyridine + 2 H2O -> nicotinic acid + NH3; benzonitrile + 2 H2O -> benzoic acid + NH3
Substrates and products: 1,4-benzodinitrile + H2O -> benzoic acid + NH3 (best substrate); 2-cyanopyridine + 2 H2O -> 2-pyridine carboxylic acid + NH3; 2-fluorobenzonitrile + H2O -> 2-fluorobenzoic acid + NH3; 2-toluonitrile + H2O -> NH3 + 2-methylbenzoate; 3-bromobenzonitrile + H2O -> 3-bromobenzoic acid + NH3; 3-chlorobenzonitrile + H2O -> 3-chlorobenzoic acid + NH3; 3-fluorobenzonitrile + H2O -> 3-fluorobenzoic acid + NH3; 3-hydroxybenzonitrile + H2O -> 3-hydroxybenzoic acid + NH3; 3-toluonitrile + H2O -> NH3 + 3-methylbenzoate; 4-bromobenzonitrile + H2O -> 4-bromobenzoic acid + NH3; 4-chlorobenzonitrile + H2O -> 4-chlorobenzoic acid + NH3; 4-cyanopyridine + 2 H2O -> 4-pyridinecarboxylic acid + NH3; 4-fluorobenzonitrile + H2O -> 4-fluorobenzoic acid + NH3; 4-nitrobenzonitrile + H2O -> 4-nitrobenzoic acid + NH3; 4-toluonitrile + H2O -> NH3 + 4-methylbenzoate
Inhibitors (-): 4-hydroxymercuribenzoic acid (50% inhibition at 0.05 mM); Ag+ (complete inhibition at 0.01 mM); Hg2+ (complete inhibition at 0.01 mM); iodoacetamide (slight inhibition at 0.05 mM); N-ethylmaleimide (slight inhibition at 0.05 mM)
Ki: 0.05 mM for 4-hydroxymercuribenzoic acid
KM: 0.39 mM for Benzonitrile
Specific activity: 1.66 µmol/min/mg
Source tissue: cell culture (use of benzonitrile as a sole source of nitrogen and carbon)
Subunits: octamer (8 * 76000, SDS-PAGE)
Molecular weight: 76000 Da (8 * 76000, SDS-PAGE); 620000 Da (gel filtration)
pH range: 7.8-9.1 (optimal activity within)
Thermal stability: 50 °C (inactivation above)
Purification: to homogeneity, chromatography techniques

Harper, D.B. Microbial metabolism of aromatic nitriles. Enzymology of C-N cleavage by Nocardia sp. (Rhodococcus group) N.C.I.B. 11216 (1977), Biochem. J., 165, 309-319.
Organisms: Nocardia sp.
Natural substrates and products: 3-cyanopyridine + 2 H2O -> nicotinic acid + NH3; benzonitrile + 2 H2O -> benzoic acid + NH3 (specific for nitrile groups directly attached to the benzene ring)
Substrates and products: 1,3-benzodinitrile + H2O -> benzoic acid + NH3; 2-fluorobenzonitrile + H2O -> 2-fluorobenzoic acid + NH3; 3-bromobenzonitrile + H2O -> 3-bromobenzoic acid + NH3 (best substrate); 3-chlorobenzonitrile + H2O -> 3-chlorobenzoic acid + NH3; 3-fluorobenzonitrile + H2O -> 3-fluorobenzoic acid + NH3; 3-nitrobenzonitrile + H2O -> 3-nitrobenzoic acid + NH3; 3-toluonitrile + H2O -> NH3 + 3-methylbenzoate; 4-bromobenzonitrile + H2O -> 4-bromobenzoic acid + NH3; 4-chlorobenzonitrile + H2O -> 4-chlorobenzoic acid + NH3; 4-cyanopyridine + 2 H2O -> 4-pyridinecarboxylic acid + NH3; 4-fluorobenzonitrile + H2O -> 4-fluorobenzoic acid + NH3; 4-toluonitrile + H2O -> NH3 + 4-methylbenzoate
Inhibitors (-): 4-hydroxymercuribenzoic acid (complete inhibition at 0.0005 mM); Ag+ (complete inhibition at 0.01 mM); Co2+ (97% inhibition at 0.1 mM); Cu2+ (complete inhibition at 0.01 mM); Fe2+ (37% inhibition at 0.001 mM); Hg2+ (complete inhibition at 0.01 mM); iodoacetamide (complete inhibition at 0.5 mM); Mn2+ (complete inhibition at 0.1 mM); N-ethylmaleimide (complete inhibition at 0.005 mM); Phenylmercuriacetate (complete inhibition at 0.005 mM); Zn2+ (complete inhibition at 0.01 mM)
KM: 4 mM for Benzonitrile
Specific activity: 15.7 µmol/min/mg
Source tissue: cell culture (use of benzonitrile as a sole source of nitrogen and carbon)
Subunits: dodecamer (substrate, temperature and pH dependent association of 12 subunits, 12 * 45000, SDS-PAGE)
Molecular weight: 45000 Da (substrate, temperature and pH dependent association of 12 subunits, 12 * 45000, SDS-PAGE); 560000 Da (gel filtration, substrate catalysed association of inactive monomers)
pH optimum: 8
Purification: to homogeneity, chromatography techniques

Harper, D.B. Purification and properties of an unusual nitrilase from Nocardia N.C.I.B. 11216 (1976), Biochem. Soc. Trans., 4, 502-504.
Organisms: Nocardia sp.
Natural substrates and products: benzonitrile + 2 H2O -> benzoic acid + NH3 (specific for nitrile groups directly attached to the benzene ring)
Source tissue: cell culture (use of benzonitrile as a sole source of nitrogen and carbon)
pH range: 8 (activity decreases sharp below and above)
Thermal stability: half-life: 10 h
Stability: highly unstable, complete loss of activity on freezing

Thimann, K.W.; Mahadevan, S. Nitrilase. I. Occurrence, preparation, and general properties of the enzyme (1964), Arch. Biochem. Biophys., 105, 133-141.
Organisms: Hordeum vulgare, no activity in Allium cepa, no activity in Citrus limon, no activity in Croton sp., no activity in Cucumis sativus, no activity in Ginkgo biloba, no activity in Helianthus annuus, no activity in Heliconia sp., no activity in Impatiens balsamina, no activity in Iris sp., no activity in Kalanchoe blossfeldiana, no activity in Lilium sp., no activity in Monstera deliciosa, no activity in Nerium oleander, no activity in Onoclea sensibilis, no activity in Pelargonium zonale, no activity in Pteridium aquilinum, no activity in Rosa sp., no activity in Solanum lycopersicum, no activity in Tradescantia virginiana, no activity in Xanthium pennsylvanicum
Natural substrates and products: indol-3-acetonitrile + H2O -> indol-3-acetic acid + NH3 [Hordeum vulgare]
Inhibitors (-): 4-hydroxymercuribenzoic acid (complete inhibition at 0.1 mM, reversal by GSH) [Hordeum vulgare]; Ag+ (complete inhibition between 0.1 and 1 mM) [Hordeum vulgare]; Cu2+ (complete inhibition at 1 mM) [Hordeum vulgare]; Hg2+ (complete inhibition between 0.1 and 1 mM) [Hordeum vulgare]; N-ethylmaleimide (30% inhibition at 1 mM) [Hordeum vulgare]; Zn2+ (complete inhibition at 1 mM) [Hordeum vulgare]
KM: 0.054 mM for indole-3-acetonitrile [Hordeum vulgare]
Localisation: cytoplasm [Hordeum vulgare]
Source tissue: leaf [Hordeum vulgare]
pH optimum: 7.1 (at 35°C) [Hordeum vulgare]
pH range: 5.5-8 (at 25°C) [Hordeum vulgare]
Thermal stability: 35 °C (decreasing activity above) [Hordeum vulgare]
Purification: to homogeneity, 2step ammonium phosphate precipitation, calcium phosphate gel [Hordeum vulgare]

O'Reilly, C.; Turner, P.D. The nitrilase family of CN hydrolyzing enzymes - a comparative study (2003), J. Appl. Microbiol., 95, 1161-1174.
Organisms: Acidovorax facilis, Acidovorax facilis 72W, Acinetobacter sp., Acinetobacter sp. AK226, Aeribacillus pallidus, Aeribacillus pallidus Dac521, Bacillus sp. (in: Bacteria), Bacillus sp. (in: Bacteria) OxB-1, Comamonas testosteroni, Fusarium solani, Fusarium solani IMI196840, Hordeum vulgare, Rhodococcus rhodochrous K22, Alcaligenes faecalis, Alcaligenes faecalis JM3, Arabidopsis thaliana, Brassica rapa, Fusarium oxysporum, Klebsiella pneumoniae, Nocardia sp., Pseudomonas sp., Rhodococcus rhodochrous, Rhodococcus sp., Rhodococcus sp. ATCC 39484, Fusarium solani IMI 196840
Protein: and ATCC 8750 [Alcaligenes faecalis, Alcaligenes faecalis JM3]; 3 isoenzymes NIT1-3 [Arabidopsis thaliana]; ssp. pehinensis, chinese cabbage [Brassica rapa]; f.sp. melonis [Fusarium oxysporum]; ssp. ozaenae [Klebsiella pneumoniae]; i.e. Rhodococcus sp. strain NCIB11216 and NCIB11215 [Nocardia sp.]; strain DSM 7155 and strain SI [Pseudomonas sp.]; strains PA-34 and J1 [Rhodococcus rhodochrous]; strain ATCC39484 [Rhodococcus sp., Rhodococcus sp. ATCC 39484]
Natural substrates and products: bromoxynil + H2O -> ? (enzyme utilizes the herbicide substrate as nitrogen source) [Klebsiella pneumoniae]; indole-3-acetonitrile + H2O -> indole-3-acetic acid + NH3 (isozymes are involved in indole-3-acetic acid production) [Arabidopsis thaliana]
Substrates and products: 1,4-benzodinitrile + H2O -> ? [Fusarium solani]; 2-bromobenzonitrile + H2O -> 2-bromobenzoic acid + NH3 (best substrate of strain NCIB11216 and strain NCIB11215) [Nocardia sp.]; 2-furanocarbonitrile + H2O -> 2-furanocarboxylic acid + NH3 [Rhodococcus sp., Rhodococcus sp. ATCC 39484]; 2-nitrobenzonitrile + H2O -> 2-nitrobenzoic acid + NH3 (strain NCIB11215) [Nocardia sp.]; 2-thiophenacetonitrile + H2O -> 2-thiophenacetic acid + NH3 (strain JM3) [Alcaligenes faecalis, Alcaligenes faecalis JM3]; acetonitrile + H2O -> acetic acid + NH3 (strain SI) [Pseudomonas sp.]; acrylonitrile + H2O -> acrylic acid + NH3 [Rhodococcus rhodochrous, Comamonas testosteroni, Fusarium solani, Fusarium oxysporum, Fusarium solani IMI196840, Rhodococcus rhodochrous K22, Fusarium solani IMI 196840]; acrylonitrile + H2O -> acrylic acid + NH3 (best substrate) [Rhodococcus rhodochrous, Rhodococcus rhodochrous K22]; acrylonitrile + H2O -> acrylic acid + NH3 (low activity) [Aeribacillus pallidus, Aeribacillus pallidus Dac521]; acrylonitrile + H2O -> acrylic acid + NH3 (high activity) [Acinetobacter sp., Acinetobacter sp. AK226]; acrylonitrile + H2O -> acrylic acid + NH3 (best substrate of strain SI) [Pseudomonas sp.]; adiponitrile + H2O -> adipic acid + NH3 [Comamonas testosteroni]; benzonitrile + 2 H2O -> benzoic acid + NH3 [Rhodococcus rhodochrous, Rhodococcus sp., Acinetobacter sp., Fusarium oxysporum, Aeribacillus pallidus, Rhodococcus sp. ATCC 39484, Acinetobacter sp. AK226, Rhodococcus rhodochrous K22, Aeribacillus pallidus Dac521]; benzonitrile + 2 H2O -> benzoic acid + NH3 (very low activity) [Klebsiella pneumoniae]; benzonitrile + 2 H2O -> benzoic acid + NH3 (low activity) [Rhodococcus rhodochrous, Comamonas testosteroni, Fusarium solani, Fusarium solani IMI196840, Rhodococcus rhodochrous K22, Fusarium solani IMI 196840]; benzonitrile + 2 H2O -> benzoic acid + NH3 (high activity in strain NCIB11216 and strain NCIB11215) [Nocardia sp.]; benzonitrile + 2 H2O -> benzoic acid + NH3 (strain ATCC 8750) [Alcaligenes faecalis, Alcaligenes faecalis JM3]; benzonitrile + 2 H2O -> benzoic acid + NH3 (strain SI, low activity) [Pseudomonas sp.]; bromoxynil + H2O -> ? (3',5-dihalogenated 4-hydroxybenzonitrile compound, high activity, substrate is a herbicide) [Klebsiella pneumoniae]; bromoxynil + H2O -> ? (strain NCIB11215, very low activity, 3',5-dihalogenated 4-hydroxybenzonitrile compound) [Nocardia sp.]; chloroxynil + H2O -> ? (3',5-dihalogenated 4-hydroxybenzonitrile compound) [Klebsiella pneumoniae]; crotononitrile + 2 H2O -> crotonic acid + NH3 [Aeribacillus pallidus, Aeribacillus pallidus Dac521]; crotononitrile + H2O -> ? [Rhodococcus rhodochrous, Fusarium oxysporum]; indole-3-acetonitrile + H2O -> indole-3-acetic acid + NH3 [Arabidopsis thaliana]; ioxynil + H2O -> ? (3',5-dihalogenated 4-hydroxybenzonitrile compound) [Klebsiella pneumoniae]; ioxynil + H2O -> ? (3',5-dihalogenated 4-hydroxybenzonitrile compound, strain NCIB11215) [Nocardia sp.]; mandelonitrile + 2 H2O -> mandelic acid + NH3 (best substrate of strain ATCC 8750, low activity in strain JM3) [Alcaligenes faecalis, Alcaligenes faecalis JM3]; substrate specificity [Hordeum vulgare, Brassica rapa]; substrate specificity, overview [Alcaligenes faecalis, Rhodococcus rhodochrous, Comamonas testosteroni, Nocardia sp., Acinetobacter sp., Acidovorax facilis, Fusarium solani, Fusarium oxysporum, Aeribacillus pallidus, Fusarium solani IMI196840, Acinetobacter sp. AK226, Rhodococcus rhodochrous K22, Fusarium solani IMI 196840, Alcaligenes faecalis JM3, Aeribacillus pallidus Dac521, Acidovorax facilis 72W]; stricter substrate specificity compared to nitrilases from other species, strong preference for 4-hydroxybenzonitriles [Klebsiella pneumoniae]; substrate specificity, enzyme catalyzes a range of 2-pyridones with rates of 1-118% relative to ricinine, overview [Pseudomonas sp.]; N-methyl-3-cyano-4-methoxy-2-pyridone + H2O -> ? [Pseudomonas sp.]; p-aminobenzyl cyanide + H2O -> ? (strains ATCC 8750 and JM3) [Alcaligenes faecalis, Alcaligenes faecalis JM3]
Substrates and products: ricinine + H2O -> ? [Pseudomonas sp.]
Subunits: x * 40000 [Rhodococcus sp.]; x * 32000, strain ATCC 8750, x * 44000, strain JM3 [Alcaligenes faecalis]; x * 37000 [Fusarium oxysporum]; x * 40000, strain J1 [Rhodococcus rhodochrous]; x * 41000 [Rhodococcus rhodochrous]; x * 41000 + x * 72000, enzyme + groEL [Aeribacillus pallidus]; x * 41000-43000 [Acinetobacter sp.]; x * 45000, strain NCIB11216 and strain NCIB11215 [Nocardia sp.]; x * 76000 [Fusarium solani]; dimer (2 x 37000) [Klebsiella pneumoniae]; monomer (1 x * 45000, strain PA-34) [Rhodococcus rhodochrous]; monomer (1 x 41000, strain SI) [Pseudomonas sp.]; oligomer (x * 38000) [Comamonas testosteroni]
Molecular weight: 32000 Da (x * 32000, strain ATCC 8750, x * 44000, strain JM3) [Alcaligenes faecalis]; 37000 Da (x * 37000) [Fusarium oxysporum]; 38000 Da (x * 38000) [Comamonas testosteroni]; 40000 Da (x * 40000) [Rhodococcus sp.]; 40000 Da (x * 40000, strain J1) [Rhodococcus rhodochrous]; 41000 Da (strain SI) [Pseudomonas sp.]; 41000 Da (x * 41000) [Rhodococcus rhodochrous]; 41000 Da (x * 41000 + x * 72000, enzyme + groEL) [Aeribacillus pallidus]; 44000 Da (x * 32000, strain ATCC 8750, x * 44000, strain JM3) [Alcaligenes faecalis]; 45000 Da (strain PA-34) [Rhodococcus rhodochrous]; 45000 Da (x * 45000, strain NCIB11216 and strain NCIB11215) [Nocardia sp.]; 72000 Da (x * 41000 + x * 72000, enzyme + groEL) [Aeribacillus pallidus]; 74000 Da [Klebsiella pneumoniae]; 76000 Da (x * 76000) [Fusarium solani]; 260000 Da (strain JM3) [Alcaligenes faecalis]; 410000 Da (strain J1) [Rhodococcus rhodochrous]; 460000 Da (strain ATCC 8750) [Alcaligenes faecalis]; 550000 Da [Fusarium oxysporum]; 560000 Da [Rhodococcus sp.]; 560000 Da (strain NCIB11216 and strain NCIB11215) [Nocardia sp.]; 580000 Da [Acinetobacter sp.]; 600000 Da [Aeribacillus pallidus]; 620000 Da [Fusarium solani]; 650000 Da [Rhodococcus rhodochrous]
pH optimum: 5.5 [Rhodococcus rhodochrous]; 6-9 [Aeribacillus pallidus]; 6-11 [Fusarium oxysporum]; 7-9.5 (strain NCIB11215) [Nocardia sp.]; 7.5 [Rhodococcus sp.]; 7.5 (strain PA-34) [Rhodococcus rhodochrous]; 7.5 (strains ATCC 8750 and JM3) [Alcaligenes faecalis]; 7.6 (strain J1) [Rhodococcus rhodochrous]; 7.8-9.1 [Fusarium solani]; 8 [Acinetobacter sp.]; 8 (strain NCIB11216) [Nocardia sp.]; 9.2 [Klebsiella pneumoniae]
Temperature optimum: 30 °C [Rhodococcus sp.]; 30 °C (strain NCIB11216 and strain NCIB11215) [Nocardia sp.]; 35 °C [Klebsiella pneumoniae]; 35 °C (strain PA-34) [Rhodococcus rhodochrous]; 40-45 °C (strain ATCC 8750) [Alcaligenes faecalis]; 40 °C [Fusarium oxysporum]; 44 °C (strain JM3) [Alcaligenes faecalis]; 45 °C (strain J1) [Rhodococcus rhodochrous]; 50 °C [Acinetobacter sp.]; 55 °C [Rhodococcus rhodochrous]; 65 °C [Aeribacillus pallidus]
Cloning: DNA and amino acid sequence determination, genes of the 3 isozymes are clustered on chromosome 3 [Arabidopsis thaliana]